HFI1 (SGD:S000006175)
GO-CAM causal activity model. Organism: Saccharomyces cerevisiae S288C.

Annotated activities:
- HFI1 acts in transcription by RNA polymerase II [mutant phenotype: PMID 9154821]
- HFI1 acts in chromatin organization [direct assay: PMID 9674426]
- HFI1 has transcription coactivator activity [mutant phenotype: PMID 10048020]
- HFI1 has transcription coregulator activity [mutant phenotype: PMID 9154821]
Other statements:
- HFI1 (part of SAGA complex) [direct assay: PMID 9674426]
- HFI1 (part of SLIK (SAGA-like) complex) [direct assay: PMID 12446794]